Effects of sulforaphane on Nrf2 and NFKB pathways
Sulforaphane - role in aging and neurodegeneration. Roberto Santín-Márquez, et al. GeroScience. 2019 Oct;41(5):655-670. PMC6885086, F4

Effects of sulforaphane on Nrf2 and NF-κB pathways. After sulforaphane enters the cell, it can interact with many different proteins, directly modulating numerous cellular pathways. Nrf2 pathway: Keap1/Nrf2 pathway is one of the most important pathways affected by sulforaphane that is responsible for antioxidant response and xenobiotic metabolism (left panel). Nrf2 is repressed by Keap1 and degraded by the proteasome under basal conditions, but when Keap1 regulatory cytosines are oxidized, Nrf2 is released and post-translationally modified to be translocated into the nucleus and dimerize with small Maf proteins. Nrf2 can then bind to antioxidant response elements, namely AREs. Also, sulforaphane can oxidize some important regulatory cytosines from Keap1, allowing Nrf2 cytosolic accumulation and nuclear importing. NF-κB pathway: NF-κB is also an important pathway regulated by sulforaphane. It is in charge of inflammatory response regulation. Under basal conditions, NF-κB is sequestrated into the cytosol by IκB, but when pro-inflammatory ligands bind to its receptors, the IKK protein family phosphorylates IκB to degrade it via proteasome, so NF-κB is able to translocate into the nucleus and transcript several inflammatory mediators. Sulforaphane is capable to inhibit IκB phosphorylation and NF-κB nuclear translocation, although the exact mechanism of action is not fully known

Candidate Homo sapiens genes, from OCR of the figure and alias matching: SFN, CUL3, GSK3B, MAF, KEAP1
